# Aminoglutethimide
KEGG compound C07617

## Properties
  Formula: C13H16N2O2
  Exact mass: 232.1212
  Mol weight: 232.28

## Comment
  Same as: D00574

## Cross-references
  CAS: 125-84-8
  PubChem: 9819
  NIKKAJI: J5.378C
